Gautam2020-Metabolic network of Thermotoga sp. Strain RQ7 (BioModels BIOMD0000001092): Reactions with no subsystem (part 2 of 2)
Organism: Thermotoga sp. RQ7
153 reactions and 101 genes.

68. GTP cyclohydrolase II (GTPCII)
   GTP + 3 H2O -> Formate + 2 H + Diphosphate + 2,5-Diamino-6-hydroxy-4-(5'-phosphoribosylamino)-pyrimidine  (cytosol)

69. Diaminohydroxyphosphoribosylaminopyrimidine deaminase (DHPPDA)
   H + H2O + 2,5-Diamino-6-hydroxy-4-(5'-phosphoribosylamino)-pyrimidine -> 5-Amino-6-(5'-phosphoribosylamino)uracil + Ammonium  (cytosol)

70. D glucose 6 phosphate aldose ketose isomerase c (PGI), EC 5.3.1.9
   D glucose 6 phosphate <-> D fructose 6 phosphate  (cytosol)
   Genes: TRQ7_RS07405

71. ATP D fructose 6 phosphate 1 phosphotransferase c (PFK), EC 2.7.1.11
   ATP + D fructose 6 phosphate -> H + ADP + D fructose 1 6 bisphosphate  (cytosol)
   Genes: TRQ7_RS03790

72. Fructose-1-phosphate kinase (FRUK), EC 2.7.1.56
   ATP + D-Fructose 1-phosphate <-> ADP + D fructose 1 6 bisphosphate + H  (cytosol)
   Genes: TRQ7_RS00500

73. Fructose-bisphosphatase (FBP), EC 3.1.3.11
   D fructose 1 6 bisphosphate + H2O -> D fructose 6 phosphate + Phosphate  (cytosol)
   Genes: TRQ7_RS06750

74. Phosphofructokinase (ppi-dependent (PFK_ppi), EC 2.7.1.90
   D fructose 6 phosphate + Diphosphate -> D fructose 1 6 bisphosphate + H + Phosphate  (cytosol)
   Genes: TRQ7_RS03320

75. D glucose 6 phosphate NADP 1 oxidoreductase c (G6PDH2r), EC 1.1.1.363, 1.1.1.49
   NADP + D glucose 6 phosphate -> H + NADPH + 6 phospho D glucono 1 5 lactone  (cytosol)
   Genes: TRQ7_RS08435

76. citrate hydroxymutase c (ACONT), EC 4.2.1.3
   Citrate <-> Isocitrate  (cytosol)
   Genes: TRQ7_RS03310 and TRQ7_RS03305

77. Phosphopentomutase (PPM), EC 5.4.2.7, 5.4.2.2
   alpha-D-Ribose 1-phosphate <-> ribose 5 phosphate  (cytosol)
   Genes: TRQ7_RS04065

78. Phosphoribosylpyrophosphate synthetase/ribose-phosphate pyrophosphokinase (PRPPS), EC 2.7.6.1
   ATP + ribose 5 phosphate <-> AMP + H + 5-Phospho-alpha-D-ribose 1-diphosphate  (cytosol)
   Genes: TRQ7_RS05480

79. Pyridoxal-5-phosphate synthase (PLPS)
   Glyceraldehyde3_phosphate + L-Glutamine + ribose 5 phosphate -> L-Glutamate + H + 3 H2O + Phosphate + Pyridoxal 5'-phosphate  (cytosol)
   Genes: TRQ7_RS02435 and TRQ7_RS02440

80. D ribose 5 phosphate aldose ketose isomerase c (RPI), EC 5.3.1.6
   ribose 5 phosphate <-> D Ribulose5 phosphate  (cytosol)
   Genes: TRQ7_RS08770

81. Sedoheptulose 7 phosphate D glyceraldehyde 3 phosphate glycolaldehyde transferase c (TKT1), EC 2.2.1.1
   ribose 5 phosphate + D Xylulose5 phosphate <-> Glyceraldehyde3_phosphate + Sedoheptulose7_phosphate  (cytosol)
   Genes: TRQ7_RS06100

82. Ribokinase (RBK), EC 2.7.1.15
   ATP + D-Ribose <-> ADP + H + ribose 5 phosphate  (cytosol)

83. Inorganic diphosphatase (PPA), EC 3.6.1.1
   H2O + Diphosphate -> H + 2 Phosphate  (cytosol)
   Genes: TRQ7_RS01820 or TRQ7_RS00070

84. Nucleoside triphosphate pyrophosphorylase (dttp) (NTPP7), EC 3.6.1.19, 3.6.1.9
   dTTP + H2O -> dTMP + H + Diphosphate  (cytosol)
   Genes: TRQ7_RS00070

85. Ammomnium proton dissociation (NH3c)
   H + Ammonium <-> Ammonium  (cytosol)
   Genes: none (spontaneous)

86. Myo-Inositol-1-phosphate synthase (MI1PS2)
   D glucose 6 phosphate -> 1L-myo-Inositol 1-phosphate  (cytosol)
   Genes: TRQ7_RS06720

87. Phospho-di-inositol-1-phosphate synthase (PDIPS)
   CDP-Inositol + 1L-myo-Inositol 1-phosphate -> CMP + H + Phospho-di-myo-inositol 1,1' phosphate  (cytosol)
   Genes: TRQ7_RS07335

88. Myo-inositol 1-phosphatase (IMP)
   H2O + Phospho-di-myo-inositol 1,1' phosphate -> Di-myo-inositol 1,1' phosphate + Phosphate  (cytosol)
   Genes: TRQ7_RS06750

89. CTP:Inositol-1-phosphate cytidylyltransferase (IMPCT2)
   CTP + H + 1L-myo-Inositol 1-phosphate -> Diphosphate + CDP-Inositol  (cytosol)
   Genes: TRQ7_RS07335

90. hydrolysis of ppi (HPPI)
   Diphosphate + H2O -> 2 Phosphate + H  (cytosol)

91. Starch hydrolysis by alpha-1,4-amylase and alpha-1,6 pullulanase (AMYe)
   499 H2O + starch n=1200 repeat units (300 repeat units amylose, 900 repeat units amylopectin, corresponds to potato starch) -> 100 D_Glucose + 100 Maltose + 300 Maltotriose  (extracellular space)
   Genes: TRQ7_RS05200 and TRQ7_RS05245

92. Amylose hydrolysis by alpha-1,4-amylase (AMYLe)
   199 H2O + Amylose (n=300 repeat units, alpha-1,4-glc) -> 100 D_Glucose + 100 Maltose  (extracellular space)
   Genes: TRQ7_RS05175

93. L-arabinose isomerase (ARAI), EC 5.3.1.4, 5.3.1.5
   L-Arabinose <-> L-Ribulose  (cytosol)
   Genes: TRQ7_RS03455

94. Celluase (CELASE1)
   H2O + Cellulose (n=4 repeating units) -> 2 Cellobiose  (cytosol)
   Genes: TRQ7_RS06910

95. Celluase (CELASE2)
   2 H2O + Cellulose (n=6 repeating units) -> 3 Cellobiose  (cytosol)
   Genes: TRQ7_RS06910

96. Endoglucanase (beta-1,4 glc) (extracellular) (EGLUCe)
   124 H2O + celluose (n=500 repeating units, beta-1,4 glc) -> 125 Cellulose (n=4 repeating units)  (extracellular space)
   Genes: TRQ7_RS06910

97. Hydrolysis of galactomannan (GALMAN4)
   3 H2O + galactomannan(n=4 repeat units mannose, alpha-1,4 man) -> D-Galactose + 3 D-Mannose  (cytosol)
   Genes: TRQ7_RS05500 and TRQ7_RS08245

98. Hydrolysis of galactomannan (GALMAN6)
   5 H2O + galactomannan(n=6 repeat units mannose, alpha-1,4 man) -> 2 D-Galactose + 4 D-Mannose  (cytosol)
   Genes: TRQ7_RS05500 and TRQ7_RS08245

99. Hydrolysis of galactomannan (extracellular) (GALMAN600a)
   149 H2O + galactomannan (n=600 repeat units mannose, alpha-1,4 man) -> 150 galactomannan(n=4 repeat units mannose, alpha-1,4 man)  (extracellular space)
   Genes: TRQ7_RS08080

100. Hydrolysis of galactomannan (extracellular) (GALMAN600b)
   99 H2O + galactomannan (n=600 repeat units mannose, alpha-1,4 man) -> 100 galactomannan(n=6 repeat units mannose, alpha-1,4 man)  (extracellular space)
   Genes: TRQ7_RS08080

101. Hydrolysis of galactomannan (extracellular) (GALMAN600c)
   124 H2O + galactomannan (n=600 repeat units mannose, alpha-1,4 man) -> 75 galactomannan(n=4 repeat units mannose, alpha-1,4 man) + 50 galactomannan(n=6 repeat units mannose, alpha-1,4 man)  (extracellular space)
   Genes: TRQ7_RS08080

102. Hydrolysis of glucomannan (GLCMAN4)
   3 H2O + glucomannan (n=4 repeat units, glc beta-1,4 man) -> D_Glucose + 3 D-Mannose  (cytosol)
   Genes: TRQ7_RS05500 and TRQ7_RS08245

103. Xylose isomerase (XYLI2), EC 5.3.1.5
   D_Glucose <-> D-Fructose  (cytosol)
   Genes: TRQ7_RS00700 or TRQ7_RS02695 or TRQ7_RS04950

104. Hydrolysis of glucomannan (GLCMAN6)
   5 H2O + glucomannan (n=6 repeat units, glc beta-1,4 man) -> 2 D_Glucose + 4 D-Mannose  (cytosol)
   Genes: TRQ7_RS05500 and TRQ7_RS08245

105. Hydrolysis of glucomannan (extracellular) (GLCMAN600a)
   149 H2O + glucomannan (n=600 repeat units, glc beta-1,4 man) -> 150 glucomannan (n=4 repeat units, glc beta-1,4 man)  (extracellular space)
   Genes: TRQ7_RS08080

106. Hydrolysis of glucomannan (extracellular) (GLCMAN600b)
   99 H2O + glucomannan (n=600 repeat units, glc beta-1,4 man) -> 100 glucomannan (n=6 repeat units, glc beta-1,4 man)  (extracellular space)
   Genes: TRQ7_RS08080

107. Hydrolysis of glucomannan (extracellular) (GLCMAN600c)
   124 H2O + glucomannan (n=600 repeat units, glc beta-1,4 man) -> 75 glucomannan (n=4 repeat units, glc beta-1,4 man) + 50 glucomannan (n=6 repeat units, glc beta-1,4 man)  (extracellular space)
   Genes: TRQ7_RS08080

108. Alpha-glucuronidase, de-branching xylan (GLCURS1)
   H2O + Xylan (4 backbone units, 1 glcur side chain) <-> D-Glucuronate + xylotetraose  (cytosol)
   Genes: TRQ7_RS04625 or TRQ7_RS08830 or TRQ7_RS00885 or TRQ7_RS02635 or TRQ7_RS03250 or TRQ7_RS05150

109. beta-xylosidase (XYLOS1)
   3 H2O + xylotetraose <-> 4 D-Xylose  (cytosol)
   Genes: TRQ7_RS04525

110. Exo-xylosidase (XYLOS2)
   2 H2O + Xylotriose <-> 3 D-Xylose  (cytosol)
   Genes: TRQ7_RS04525

111. Exo-xylosidase (XYLOS3)
   H2O + Xylobiose <-> 2 D-Xylose  (cytosol)
   Genes: TRQ7_RS04525

112. Glucan hydrolysis by beta-1,4- and beta-1,3 glucosidase (GLS)
   3 H2O + beta-1,3/1,4-glucan (Barley, n=4, Glc beta1->3,4 Glc) -> 4 D_Glucose  (cytosol)
   Genes: TRQ7_RS04765 or TRQ7_RS04765 or TRQ7_RS06910

113. Glucan hydrolysis by beta-1,4- and beta-1,3 glucosidase (GLS2)
   5 H2O + beta-1,3/1,4-glucan (Barley, n=6, Glc beta1->3,4 Glc) -> 6 D_Glucose  (cytosol)
   Genes: TRQ7_RS04765 or TRQ7_RS04765 or TRQ7_RS06910

114. Glucan hydrolysis by beta-1,4- and beta-1,3 glucosidase (GLS2e)
   249 H2O + beta-1,3/1,4-glucan (Barley, n=1500, Glc beta1->3,4 Glc) -> 250 beta-1,3/1,4-glucan (Barley, n=6, Glc beta1->3,4 Glc)  (extracellular space)
   Genes: TRQ7_RS06910

115. Glucan hydrolysis by beta-1,4- and beta-1,3 glucosidase (GLS3e)
   309 H2O + beta-1,3/1,4-glucan (Barley, n=1500, Glc beta1->3,4 Glc) -> 180 beta-1,3/1,4-glucan (Barley, n=4, Glc beta1->3,4 Glc) + 130 beta-1,3/1,4-glucan (Barley, n=6, Glc beta1->3,4 Glc)  (extracellular space)
   Genes: TRQ7_RS06910

116. Glycogen hydrolysis by samylases (GLYCOe)
   1124 H2O + Glycogen (n=1500 repeat units) (glc alpha 1,4/6 glc) -> 750 D_Glucose + 375 Maltose  (extracellular space)
   Genes: TRQ7_RS05175

117. B-galactosidase (LACZ), EC 3.2.1.23, 3.2.1.108
   H2O + Lactose -> D-Galactose + D_Glucose  (cytosol)
   Genes: TRQ7_RS08230 or TRQ7_RS08235

118. Laminaribiase (LMN2)
   H2O + Laminaribiose -> 2 D_Glucose  (cytosol)
   Genes: TRQ7_RS04760

119. Laminaribiase (LMNe)
   14 H2O + Laminarin (n=30 repeat units, beta -1,3 glc) -> 15 Laminaribiose  (extracellular space)
   Genes: TRQ7_RS04765

120. Mannase (MANA3)
   H2O + mannotetraose -> D-Mannose + mannotriose (beta-1,4)  (cytosol)
   Genes: TRQ7_RS05500

121. Mannase (MANA2)
   H2O + mannotriose (beta-1,4) -> D-Mannose + Mannobiose (beta-1,4)  (cytosol)
   Genes: TRQ7_RS05500

122. Mannase (MANA1)
   H2O + Mannobiose (beta-1,4) -> 2 D-Mannose  (cytosol)
   Genes: TRQ7_RS05500

123. Maltodextrin glucosidase (maltotetraose) (MLTG2)
   H2O + Maltotetraose -> D_Glucose + Maltotriose  (cytosol)
   Genes: TRQ7_RS05155

124. Maltodextrin glucosidase (maltotriose) (MLTG1), EC 3.2.1.20
   H2O + Maltotriose -> D_Glucose + Maltose  (cytosol)
   Genes: TRQ7_RS05155

125. Pullulane hydrolysis by alpha-1,6 pullulanase and ? (PULLe)
   399 H2O + Pullulan (n=1200 repeat units, alpha-1,4 and alph-1,6 bounds) -> 400 Maltotriose  (extracellular space)
   Genes: TRQ7_RS05200

126. Raffinose hydrolyzing enzyme (RAFH), EC 3.2.1.26
   H2O + Raffinose -> D-Fructose + Melibiose  (cytosol)
   Genes: TRQ7_RS06755

127. A-galactosidase (melibiose) (GALS3), EC 3.2.1.22
   H2O + Melibiose -> D-Galactose + D_Glucose  (cytosol)
   Genes: TRQ7_RS08245

128. Xylanase (endo-acting) (extracellular) (XYL2e)
   H2O + Xylan (12 backbone units, 3 glcur side chain) -> Xylan (4 backbone units, 1 glcur side chain) + Xylan (8 backbone units, 2 glcur side chain)  (extracellular space)
   Genes: TRQ7_RS04555

129. Xylanase (endo-acting) (extracellular) (XYLe)
   H2O + Xylan (8 backbone units, 2 glcur side chain) -> 2 Xylan (4 backbone units, 1 glcur side chain)  (extracellular space)
   Genes: TRQ7_RS04555

130. Thiosulfate disproportionation reaction (TSR)
   thiosulfate + H2O -> Sulfate + Hydrogen sulfide  (cytosol)

131. synthetic equation for ions (ION_RQ7)
   71.4 Potassium + 2.9 Fe2+ + 2.9 Iron (Fe3+) + 3.2 Magnesium + 1.9 Chloride + 1.9 Calcium + 1.6 Sodium + 1.6 Phosphate + 1.3 Copper + 1.3 Manganese + 1.3 Molybdate + 1.3 Zinc + 1.3 Cobalt + 4.8 Ammonium + 1.6 Sulfate -> 100 Ions  (cytosol)

132. Propionate kinase (PPAKr), EC 2.7.2.15
   ADP + Propanoyl phosphate <-> ATP + Propionate (n-C3:0)  (cytosol)
   Genes: TRQ7_RS03465

133. Thermospermine synthase (TSPRMS)
   S-Adenosylmethioninamine + Spermidine -> 5-Methylthioadenosine + H + thermospermine  (cytosol)

134. S-Adenosylmethioninamine:propane-1,3-diamine 3-aminopropyltransferase (AMPDAPT)
   S-Adenosylmethioninamine + 1, 3-Diaminopropane <-> 5-Methylthioadenosine + Norspermidine + H  (cytosol)

135. S-adenosyl-3-(methylsulfanyl)propylamine:norspermidine 3-aminopropyltransferase (AMSPAT)
   S-Adenosylmethioninamine + Norspermidine <-> 5-Methylthioadenosine + Norspermine + H  (cytosol)

136. S-adenosyl-3-(methylsulfanyl)propylamine:norspermine 3-aminopropyltransferase (AMSPNAT)
   S-Adenosylmethioninamine + Norspermine <-> 5-Methylthioadenosine + Caldopentamine + H  (cytosol)

137. homocaldopentamine synthesis (HCPAMS)
   2 S-Adenosylmethioninamine + Spermidine <-> 2 5-Methylthioadenosine + Homocaldopentamine, N4-Bis(aminopropyl)spermidine + 2 H  (cytosol)

138. thermopentamine synthesis (TPAMS)
   2 S-Adenosylmethioninamine + Spermidine <-> 2 5-Methylthioadenosine + Thermopentamine + 2 H  (cytosol)

139. caldohexamine synthesis (CHAMS)
   4 S-Adenosylmethioninamine + 1, 3-Diaminopropane <-> 4 H + 4 5-Methylthioadenosine + Caldohexamine  (cytosol)

140. synthetic equation for polyamines (PLA_RQ7)
   5.9 1, 3-Diaminopropane + 4.4 Putrescine + 0.6 1,5-Diaminopentane + 39.6 Norspermidine + 33.7 Spermidine + 4.4 Norspermine + 2.1 thermospermine + 2.1 Spermine + 4.7 Caldopentamine + 0.6 Homocaldopentamine, N4-Bis(aminopropyl)spermidine + 1.5 Thermopentamine + 0.6 Caldohexamine -> 100 Polyamines  (cytosol)

141. Malonyl-CoA methyltransferase (MALCOAMT)
   S-Adenosyl-L-methionine + Malonyl-CoA -> S-Adenosyl-L-homocysteine + Malonyl-CoA methyl ester  (cytosol)

142. 3-Oxo-glutaryl- methyl ester reductase (OGMER)
   H + NADPH + 3-Ketoglutaryl- methyl ester -> 3-Hydroxyglutaryl- methyl ester + NADP  (cytosol)
   Genes: TRQ7_RS08360 or TRQ7_RS05900

143. 3-Oxo-glutaryl- methyl ester dehydratase (OGMED)
   3-Hydroxyglutaryl- methyl ester -> Enoylglutaryl- methyl ester + H2O  (cytosol)
   Genes: TRQ7_RS00640

144. 3-Oxo-pimeloyl- methyl ester synthase (OPMES)
   Glutaryl- methyl ester + H + Malonyl -> CO2 + 3-Ketopimeloyl- methyl ester  (cytosol)
   Genes: TRQ7_RS00635

145. 3-Oxo-pimeloyl- methyl ester reductase (OPMER)
   H + NADPH + 3-Ketopimeloyl- methyl ester -> 3-Hydroxypimeloyl- methyl ester + NADP  (cytosol)
   Genes: TRQ7_RS08360 or TRQ7_RS05900

146. 3-Oxo-pimeloyl- methyl ester dehydratase (OPMED)
   3-Hydroxypimeloyl- methyl ester -> Enoylpimeloyl- methyl ester + H2O  (cytosol)
   Genes: TRQ7_RS00640

147. Pimeloyl- methyl ester esterase (PMEE)
   H2O + Pimeloyl- methyl ester -> Methanol + Pimelate  (cytosol)

148. Methanol degradation reaction (MEOHD)
   3 Methanol + H2O -> Acetate + CO2 + 5 H2 exchange + H  (cytosol)

149. acetyl2acetate (ACT2ACT)
   Acetate + H -> N-Acetyl-L-glutamate  (cytosol)

150. Biotin synthase (BTS5r)
   S-Adenosyl-L-methionine + L-Cysteine + Dethiobiotin -> L-Alanine + Biotin + Deoxyadenosine + H + L-Methionine  (cytosol)
   Genes: TRQ7_RS02900 or TRQ7_RS07875 or TRQ7_RS03620

151. Biotin acetyl CoA carboxylase ligase (BACCL), EC 6.3.4.10, 6.2.1.11, 6.3.4.15, 6.3.4.11, 6.3.4.9
   ATP + Biotin + H -> Diphosphate + Biotinyl 5 AMP  (cytosol)
   Genes: TRQ7_RS03715

152. Beta-glucuronidase (tryptophanyl) (GLCAASE3)
   H2O + tryptophanyl-beta-D-glucuronide -> D-Glucuronate + H + L-Tryptophan  (cytosol)
   Genes: TRQ7_RS08865

153. Glucuronosyltransferase (tryptophanyl) (GLCURT)
   L-Tryptophan + UDP-D-glucuronate <-> UDP + tryptophanyl-beta-D-glucuronide  (cytosol)